Protein: USF1 (upstream transcription factor 1)
Species: Homo sapiens
Database: PhosphoSitePlus regulatory sites
Protein type: DNA-binding; Transcription factor
UniProt: P22415

Modified sites with a known effect (6):
- T153 phosphorylation: EALLGQAtPPGTGQF | function: activity, induced; acetylation | process: transcription, induced; transcription, inhibited | PMID 11532965; 16622840; 19389701; 21873430
- S186 phosphorylation: APRTHPYsPKSEAPR | function: activity, induced | PMID 21873430
- K199 acetylation: PRTTRDEkRRAQHNE | function: molecular association, regulation | process: transcription, inhibited | other binding: DNA (induced) | PMID 19389701
- K235 acetylation: DCSMESTkSGQSKGG | domain HLH | function: molecular association, regulation; intracellular localization | process: transcription, induced | protein binding: SMARCD3 (induced) | note: K235 acetylation induces recruitment of SMARCD3 to the promoters of lipogenic genes | PMID 23219531
- S262 phosphorylation: RQSNHRLsEELQGLD | function: molecular association, regulation; acetylation | note: increases acetylation at USF1-K235 | PMID 23219531
- S309 phosphorylation: EVVIKNDsN______ | function: molecular association, regulation | process: transcription, inhibited | other binding: DNA (disrupted) | PMID 36534975
